RHEA:66172: L-cystine(out) + H(+)(out) = L-cystine(in) + H(+)(in)

Left side:
- L-cystine [L-cystine zwitterion] (outside): CHEBI:35491; formula C6H12N2O4S2, charge 0; SMILES [NH3+][C@@H](CSSC[C@H]([NH3+])C(=O)[O-])C(=O)[O-]
- H(+) [hydron] (outside): CHEBI:15378; formula H, charge 1; SMILES [H+]
Right side:
- L-cystine [L-cystine zwitterion] (inside): CHEBI:35491; formula C6H12N2O4S2, charge 0; SMILES [NH3+][C@@H](CSSC[C@H]([NH3+])C(=O)[O-])C(=O)[O-]
- H(+) [hydron] (inside): CHEBI:15378; formula H, charge 1; SMILES [H+]
Reaction SMILES (left to right): [NH3+][C@@H](CSSC[C@H]([NH3+])C(=O)[O-])C(=O)[O-].[H+]>>[NH3+][C@@H](CSSC[C@H]([NH3+])C(=O)[O-])C(=O)[O-].[H+]
Status: approved, transport across a membrane, chemically balanced.
Cross-references: Reactome R-HSA-5340130.3; EcoCyc TRANS-RXN-285; MetaCyc TRANS-RXN-285

Enzymes curated in Swiss-Prot (9 proteins, 9 organisms):
- Escherichia coli (strain K12): tcyP, L-cystine transporter TcyP (P77529; physiological direction left-to-right; experimental; PMID:25139244, PMID:25837721, PMID:26350134)
- Homo sapiens (Human): CTNS, Cystinosin (O60931; physiological direction left-to-right; experimental; PMID:11689434, PMID:22232659, PMID:36113465)
- Bos taurus (Bovine): CTNS, Cystinosin (A7MB63; physiological direction left-to-right; by similarity)
- Caenorhabditis briggsae: ctns-1, Cystinosin homolog (A8WN56; physiological direction left-to-right; by similarity)
- Caenorhabditis elegans: ctns-1, Cystinosin homolog (Q09500; physiological direction left-to-right; by similarity)
- Dictyostelium discoideum (Social amoeba): ctns, Cystinosin homolog (Q54WT7; physiological direction left-to-right; by similarity)
- Drosophila melanogaster (Fruit fly): Ctns, Cystinosin (Q9VCR7; physiological direction left-to-right; by similarity)
- Mus musculus (Mouse): Ctns, Cystinosin (P57757; physiological direction left-to-right; by similarity)
- Saccharomyces cerevisiae (strain ATCC 204508 / S288c) (Baker's yeast): ERS1, Cystine transporter (P17261; physiological direction left-to-right; by similarity)

Literature: PMID:22232659, PMID:11689434
